Regulated entity: ARHGEF7
Type: protein
Organism: Homo sapiens
Identifier: Q14155
Protein name: Rho guanine nucleotide exchange factor 7

Curated causal relations that act on it:
- LRRK2 (Leucine-rich repeat serine/threonine-protein kinase 2) up-regulates ARHGEF7 by phosphorylation at Thr127 (KVLSSLVtLNKVTAD), Thr164 (LGSQSLHtRTSKLFQ).
  Evidence (PMID 21048939; Homo sapiens): Arhgef7 is interacting with lrrk2 in vitro and in vivo. Lrrk2 phosphorylates arhgef7 in vitro.Two Threonine residues, t107 and t143, within the arhgef7 n-terminus were identified with high confidence
- PRKCG (Protein kinase C gamma type) up-regulates ARHGEF7 by phosphorylation at Ser761 (DSLGRRSsLSRLEPS), Ser518 (LSASPRMsGFIYQGK).
  Evidence (PMID 25009260; Homo sapiens): Pkc_ directly phosphorylates _pix at ser583 and indirectly at ser340 in cells. herefore, we propose that pkc_ positively modulates dopamine release through _2pix phosphorylation. The pkc_-_pix-cdc42/rac1 phosphorylation axis may provide a new therapeutic target for the treatment of parkinsonian syndrome